Metabolic response of dolphins to short-term fasting reveals physiological changes that differ from the traditional fasting model
Metabolic response of dolphins to short-term fasting reveals physiological changes that differ from the traditional fasting model. Dorian S. Houser, et al. J Exp Biol. 2021 May 1;224(9):jeb238915. PMC8126448, F7

Regulatory network predicted from pathway changes following fasting as estimated by ingenuity pathway analysis. Blue lines and nodes correspond to pathway inhibition whereas orange lines and nodes correspond to pathway activation.
